Relations of Homo sapiens H2BC5 in PhosphoSitePlus, through Pathway Commons

H2BC5 has its phosphorylation controlled by AURKB [PMID 21253578, 22267324, 22617229, 24719451, 25884760, 27251275].